Pathway: galactose metabolism
Organism: Escherichia coli (strain 55989 / EAEC)

Class: Carbohydrate metabolism

Member: Galactokinase, gene galK (EC55989_0736), UniProt B7LAF8, EC 2.7.1.6
  alpha-D-galactose + ATP = alpha-D-galactose 1-phosphate + ADP + H(+) [RHEA:13553]
  Location: Cytoplasm
  Function: Catalyzes the transfer of the gamma-phosphate of ATP to D-galactose to form alpha-D-galactose-1-phosphate (Gal-1-P).
  Evidence for the pathway: by sequence model
